Relations of Homo sapiens ABCB8 in Comparative Toxicogenomics Database, through Pathway Commons
This database curates links between chemicals and genes. Its gene-to-gene pairs are inferred by rule, often only because both genes are linked to the same chemical, so the cited papers may not show a direct effect.

ABCB8 is affected by 4,4'-sulfonyldiphenol [PMID 31945527, 34186270]; CGP 52608 [PMID 28238834]; Docetaxel [PMID 19944135]; aflatoxin B1 [PMID 30157460]; bisphenol A [PMID 34186270]; cisplatin [PMID 27392435]; sunitinib [PMID 31533062]; valproic acid [PMID 29154799].
ABCB8 is in a complex with RORA.